Curated chemical-gene interactions, Comparative Toxicogenomics Database
Organism: organism not stated

Interactions in context:
- the compound binds to and results in increased activity of PPARG protein (PMID 27358237)

Compound: Phthalic Acids (MeSH D010795)
